Ribose-5-phosphate isomerase (RKI1, YOR095C, UniProt Q12189); also called D-ribose-5-phosphate ketol-isomerase, Phosphoriboisomerase

Organism: Saccharomyces cerevisiae S288C
EC: 5.3.1.6
General function: Involved in ribose-5-phosphate isomerase activity
Specific function: D-ribose 5-phosphate = D-ribulose 5-phosphate

Pathways
Riboneogenesis (PW002511); xylitol degradation (PW002433); Pentose phosphate pathway (ec00030)

Metabolites
D-Ribose 5-phosphate; alpha-D-ribose 5-phosphate; D-ribulose 5-phosphate

Gene Ontology
Function: isomerase activity; intramolecular oxidoreductase activity; intramolecular oxidoreductase activity, interconverting aldoses and ketoses; ribose-5-phosphate isomerase activity; catalytic activity
Process: small molecule metabolic process; alcohol metabolic process; monosaccharide metabolic process; pentose metabolic process; pentose-phosphate shunt, non-oxidative branch; metabolic process

References
PMID 9200815, PMID 9169874, PMID 8929392, PMID 14562106